Organism: Homo sapiens
Source: UniProt tissue, tissue

Members (11):
- AKAP4, BPY2, EZHIP, GNA13, LYZL6, NANOS2, NME8, PGK2, PLAAT3, PRKACA, RBMXL2

Category: Round spermatids